# Acyl-coenzyme A thioesterase THEM5 (gene THEM5, UniProt Q8N1Q8, HMDBP11601, locus 1q21.3); also called Acyl-CoA thioesterase THEM5, Acyl-coenzyme A thioesterase 15, Thioesterase superfamily member 5

Organism: Homo sapiens
EC: 3.1.2.2
Specific function: Has acyl-CoA thioesterase activity towards long-chain (C16 and C18) fatty acyl-CoA substrates, with a preference for linoleyl-CoA and other unsaturated long-chain fatty acid-CoA esters. Plays an important role in mitochondrial fatty acid metabolism, and in remodeling of the mitochondrial lipid cardiolipin. Required for normal mitochondrial function.

## Associated metabolites
Palmityl-CoA; Water; Coenzyme A; Palmitic acid

## Gene Ontology
Biological process: cardiolipin acyl-chain remodeling; long-chain fatty-acyl-CoA metabolic process; fatty acid metabolic process
Cellular component: mitochondrial matrix
Molecular function: palmitoyl-CoA hydrolase activity